Nitrogen Dioxide (part 1 of 2)
Homo sapiens, Comparative Toxicogenomics Database, MeSH D009585

Nitrogen Dioxide results in increased expression of mRNA:
- ALB, AOX1, BBC3, BNIP3, CCL5, CSDE1, CXCL8, DGKK, FOXM1, GPX5, HMOX1, MGST3, MPO, MT3, NUDT1, PREX1, PTGS2, TTN, TXNDC2, TXNRD1 (PMID 27206323)
- IL10, IL13, TNF (PMID 28669936)
- ICAM1, VCAM1 (PMID 22331494)
- IL6 (PMID 39529574)
- POLD4 (PMID 33064461)

Nitrogen Dioxide results in decreased expression of mRNA:
- AQP1, CCL2, IL6, IPCEF1, NOX5 (PMID 27206323)
- FN1, PPARGC1A (PMID 33064461)
- IL1B (PMID 9363475)
- OCLN (PMID 39529574)

Nitrogen Dioxide results in increased secretion of protein:
- CSF2, TNF (PMID 8398164)
- CXCL8 (PMID 22331494)
- IL6 (PMID 8584542)

Nitrogen Dioxide results in increased expression of protein:
- CRP, IL6 (PMID 18629312)
- IL10 (PMID 28669936)

Nitrogen Dioxide results in increased expression of protein modified form:
- SELP, TNFRSF1B (PMID 18629312)

Nitrogen Dioxide results in decreased activity of protein:
- CBS (PMID 19733148)

Nitrogen Dioxide affects the expression of:
- PLA2G7 (PMID 21356620)

Nitrogen Dioxide results in decreased expression of protein:
- SOD1 (PMID 18629312)

Nitrogen Dioxide results in decreased secretion of protein:
- TNF (PMID 9363475)

Interactions in context:
- [Air Pollutants results in increased abundance of Nitrogen Dioxide] which results in decreased methylation of AAMDC 5' UTR (PMID 28843141)
- ABCC2 gene SNP affects the susceptibility to [Air Pollutants results in increased abundance of Nitrogen Dioxide] (PMID 29681089)
- [Air Pollutants results in increased abundance of [Particulate Matter co-treated with Nitrogen Dioxide]] which affects the expression of ADCY3 mRNA (PMID 35091019)
- [[Vehicle Emissions results in increased abundance of Air Pollutants] which results in increased abundance of Nitrogen Dioxide] which affects the methylation of ADGRA1 gene (PMID 38573328)
- [Air Pollutants results in increased abundance of Nitrogen Dioxide] which affects the methylation of ADORA2B gene (PMID 29935799)
- [Air Pollutants results in increased abundance of Nitrogen Dioxide] which affects the methylation of ANKRD45 gene (PMID 29935799)
- [Air Pollutants results in increased abundance of Nitrogen Dioxide] which results in decreased methylation of ATP1A1-AS1 gene (PMID 28843141)
- [Air Pollutants results in increased abundance of [Particulate Matter co-treated with Nitrogen Dioxide]] which affects the expression of ATP1B1 mRNA (PMID 35091019)
- [[Vehicle Emissions results in increased abundance of Air Pollutants] which results in increased abundance of Nitrogen Dioxide] which affects the methylation of AURKC gene (PMID 38573328)
- [Air Pollutants results in increased abundance of Nitrogen Dioxide] which affects the methylation of B3GALT4 gene (PMID 29935799)
- [Air Pollutants results in increased abundance of Nitrogen Dioxide] which results in decreased methylation of CACNA2D1 gene (PMID 28843141)
- [Air Pollutants results in increased abundance of Nitrogen Dioxide] which results in decreased expression of CAT mRNA (PMID 27448387)
- [Air Pollutants results in increased abundance of Nitrogen Dioxide] which results in increased methylation of CAT gene (PMID 27448387)
- [Vehicle Emissions results in increased abundance of Nitrogen Dioxide] which results in decreased expression of CAT mRNA (PMID 27448387)
- [Vehicle Emissions results in increased abundance of Nitrogen Dioxide] which results in increased methylation of CAT gene (PMID 27448387)
- [Air Pollutants results in increased abundance of Nitrogen Dioxide] which results in decreased methylation of CD72 3' UTR (PMID 28843141)
- [Air Pollutants results in increased abundance of Nitrogen Dioxide] which affects the methylation of CLYBL gene (PMID 38723642)
- [Air Pollutants results in increased abundance of Nitrogen Dioxide] which affects the methylation of CRCP gene (PMID 38723642)
- [Air Pollutants results in increased abundance of [Particulate Matter co-treated with Nitrogen Dioxide]] which results in increased expression of CTSL mRNA (PMID 35091019)
- [Air Pollutants results in increased abundance of [Sulfur Dioxide co-treated with Nitrogen Dioxide]] which affects the secretion of CXCL8 protein (PMID 35736886)
- [Oxygen deficiency co-treated with Nitrogen Dioxide] results in increased expression of CXCL8 mRNA (PMID 39529574)
- [Air Pollutants results in increased abundance of Nitrogen Dioxide] which affects the methylation of CYB5R2 gene (PMID 38723642)
- [Air Pollutants results in increased abundance of Nitrogen Dioxide] which affects the methylation of DCUN1D2 gene (PMID 38723642)
- [Air Pollutants results in increased abundance of Nitrogen Dioxide] which affects the methylation of DENND3 gene (PMID 38723642)
- [Air Pollutants results in increased abundance of Nitrogen Dioxide] which affects the methylation of DIRAS3 gene (PMID 38723642)
- [Air Pollutants results in increased abundance of Nitrogen Dioxide] which affects the methylation of DPP10 gene (PMID 38723642)
- [Air Pollutants results in increased abundance of Nitrogen Dioxide] which results in decreased methylation of EPHB2 gene (PMID 28843141)
- [[Vehicle Emissions results in increased abundance of Air Pollutants] which results in increased abundance of Nitrogen Dioxide] which results in decreased expression of EZR protein (PMID 37141245)
- [Air Pollutants results in increased abundance of Nitrogen Dioxide] which affects the methylation of FAAP20 gene (PMID 29935799)
- [Air Pollutants results in increased abundance of Nitrogen Dioxide] which affects the methylation of FAM124B gene (PMID 29935799)
- [Air Pollutants results in increased abundance of Nitrogen Dioxide] which affects the methylation of FEZF2 gene (PMID 38723642)
- [Air Pollutants results in increased abundance of Nitrogen Dioxide] which affects the expression of FLT1 protein (PMID 37556304)
- [Air Pollutants results in increased abundance of Nitrogen Dioxide] which results in decreased expression of FLT1 protein (PMID 37556304)
- [Air Pollutants results in increased abundance of Nitrogen Dioxide] which affects the methylation of FOXG1 gene (PMID 38723642)
- [Air Pollutants results in increased abundance of Nitrogen Dioxide] which results in increased methylation of FOXP3 promoter (PMID 29317916)
- [Air Pollutants results in increased abundance of Nitrogen Dioxide] which affects the methylation of GET1 gene (PMID 38723642)
- [Air Pollutants results in increased abundance of Nitrogen Dioxide] which affects the methylation of GGT6 gene (PMID 38723642)
- [Air Pollutants results in increased abundance of Nitrogen Dioxide] which affects the methylation of GNG13 gene (PMID 38723642)
- [Air Pollutants results in increased abundance of Nitrogen Dioxide] which results in decreased expression of GPR55 mRNA (PMID 27448387)
- [Vehicle Emissions results in increased abundance of Nitrogen Dioxide] which results in decreased expression of GPR55 mRNA (PMID 27448387)
- [[Vehicle Emissions results in increased abundance of Air Pollutants] which results in increased abundance of Nitrogen Dioxide] which affects the methylation of GPR75 gene (PMID 38573328)
- [[Vehicle Emissions results in increased abundance of Soot] co-treated with [Air Pollutants results in increased abundance of [Sulfur Dioxide co-treated with Nitrogen Dioxide]]] results in increased expression of GSTA1 mRNA (PMID 35736886)
- GSTM1 gene polymorphism affects the susceptibility to Nitrogen Dioxide (PMID 22732554)
- GSTP1 gene polymorphism affects the susceptibility to Nitrogen Dioxide (PMID 22732554)
- GSTP1 gene SNP results in increased susceptibility to [[Vehicle Emissions results in increased abundance of Air Pollutants] which results in increased abundance of Nitrogen Dioxide] (PMID 29624745)
- GSTT1 gene polymorphism affects the susceptibility to Nitrogen Dioxide (PMID 22732554)
- GSTT1 gene SNP affects the susceptibility to [Air Pollutants results in increased abundance of Nitrogen Dioxide] (PMID 37386634)
- [Air Pollutants results in increased abundance of Nitrogen Dioxide] which affects the methylation of HAVCR2 gene (PMID 38723642)
- [Air Pollutants results in increased abundance of Nitrogen Dioxide] which results in decreased methylation of HIBADH gene (PMID 27448387)
- [Vehicle Emissions results in increased abundance of Nitrogen Dioxide] which results in decreased methylation of HIBADH gene (PMID 27448387)
- [Air Pollutants results in increased abundance of [Particulate Matter co-treated with Nitrogen Dioxide]] which results in increased expression of HLA-DPB1 mRNA (PMID 35091019)
- [[Vehicle Emissions results in increased abundance of Air Pollutants] which results in increased abundance of Nitrogen Dioxide] which affects the methylation of HOXA11 gene (PMID 38573328)
- [[Vehicle Emissions results in increased abundance of Air Pollutants] which results in increased abundance of Nitrogen Dioxide] which affects the methylation of HOXA11-AS gene (PMID 38573328)
- [[Vehicle Emissions results in increased abundance of Air Pollutants] which results in increased abundance of Nitrogen Dioxide] which affects the methylation of HOXA4 gene (PMID 38573328)
- [[Vehicle Emissions results in increased abundance of Air Pollutants] which results in increased abundance of Nitrogen Dioxide] which affects the methylation of HOXA5 gene (PMID 38573328)
- [[Vehicle Emissions results in increased abundance of Air Pollutants] which results in increased abundance of Nitrogen Dioxide] which affects the methylation of HOXA6 gene (PMID 38573328)
- [[Vehicle Emissions results in increased abundance of Air Pollutants] which results in increased abundance of Nitrogen Dioxide] which affects the methylation of HOXB6 gene (PMID 38573328)
- [Air Pollutants results in increased abundance of Nitrogen Dioxide] which affects the methylation of HSP90AA1 gene (PMID 29935799)
- [Air Pollutants results in increased abundance of [Particulate Matter co-treated with Nitrogen Dioxide]] which results in increased expression of HSPA5 mRNA (PMID 35091019)
- [Air Pollutants results in increased abundance of Nitrogen Dioxide] which results in increased methylation of IL10 gene (PMID 35287715)
- IL1B gene SNP results in increased susceptibility to [[Air Pollutants results in increased abundance of Vehicle Emissions] which results in increased abundance of Nitrogen Dioxide] (PMID 27640071)
- [Air Pollutants results in increased abundance of Nitrogen Dioxide] which affects the methylation of IL32 gene (PMID 29935799)
- IL6 gene SNP affects the susceptibility to [[Air Pollutants results in increased abundance of Vehicle Emissions] which results in increased abundance of Nitrogen Dioxide] (PMID 24056475)
- [Oxygen deficiency co-treated with Nitrogen Dioxide] results in increased expression of IL6 mRNA (PMID 39529574)
- [Air Pollutants results in increased abundance of Nitrogen Dioxide] which affects the methylation of INAFM1 gene (PMID 38723642)
- [Air Pollutants results in increased abundance of Nitrogen Dioxide] which affects the methylation of KCNJ8 gene (PMID 38723642)
- [[Vehicle Emissions results in increased abundance of Air Pollutants] which results in increased abundance of Nitrogen Dioxide] which affects the methylation of KLHL35 gene (PMID 38573328)
- [Air Pollutants results in increased abundance of [Particulate Matter co-treated with Nitrogen Dioxide]] which results in increased expression of LGMN mRNA (PMID 35091019)
- [Air Pollutants results in increased abundance of Nitrogen Dioxide] which affects the methylation of LMF1 gene (PMID 29935799)
- [Air Pollutants results in increased abundance of Nitrogen Dioxide] which results in decreased methylation of LONP1 gene (PMID 27448387)
- [Air Pollutants results in increased abundance of Nitrogen Dioxide] which results in increased expression of LONP1 mRNA (PMID 27448387)
- [Vehicle Emissions results in increased abundance of Nitrogen Dioxide] which results in decreased methylation of LONP1 gene (PMID 27448387)
- [Vehicle Emissions results in increased abundance of Nitrogen Dioxide] which results in increased expression of LONP1 mRNA (PMID 27448387)
- [Air Pollutants results in increased abundance of Nitrogen Dioxide] which affects the methylation of LY6G6F gene (PMID 38723642)
- [Air Pollutants results in increased abundance of Nitrogen Dioxide] which affects the methylation of LZTFL1 gene (PMID 29935799)
- [Air Pollutants results in increased abundance of Nitrogen Dioxide] which results in decreased methylation of MCF2L gene (PMID 28843141)
- [Air Pollutants results in increased abundance of Nitrogen Dioxide] which results in decreased methylation of MEIS2 gene (PMID 28843141)
- [Air Pollutants results in increased abundance of Nitrogen Dioxide] which affects the methylation of METRNL gene (PMID 38723642)
- [Air Pollutants results in increased abundance of Nitrogen Dioxide] which results in decreased expression of MIR146A mRNA (PMID 37037173)
- [Air Pollutants results in increased abundance of Nitrogen Dioxide] which results in decreased expression of MIR191 mRNA (PMID 37037173)
- [Air Pollutants results in increased abundance of Nitrogen Dioxide] which affects the secretion of MIR2115 (PMID 36640488)
- [Air Pollutants results in increased abundance of Nitrogen Dioxide] which results in decreased expression of MIR223 mRNA (PMID 37037173)
- [Air Pollutants results in increased abundance of Nitrogen Dioxide] which results in decreased expression of MIR23A mRNA (PMID 37037173)
- [Air Pollutants results in increased abundance of Nitrogen Dioxide] which results in decreased expression of MIR28 mRNA (PMID 37037173)
- [Air Pollutants results in increased abundance of Nitrogen Dioxide] which affects the secretion of MIR3127 (PMID 36640488)
- [Air Pollutants results in increased abundance of Nitrogen Dioxide] which results in increased expression of MIR451A mRNA (PMID 37037173)
- [Air Pollutants results in increased abundance of Nitrogen Dioxide] which results in increased expression of MIR93 mRNA (PMID 37037173)
- [Air Pollutants results in increased abundance of [Sulfur Dioxide co-treated with Nitrogen Dioxide]] which affects the expression of MMP9 mRNA (PMID 35736886)
- [Air Pollutants results in increased abundance of [Sulfur Dioxide co-treated with Nitrogen Dioxide]] which results in decreased secretion of MMP9 protein (PMID 35736886)
- [[Vehicle Emissions results in increased abundance of Soot] co-treated with [Air Pollutants results in increased abundance of [Sulfur Dioxide co-treated with Nitrogen Dioxide]]] results in increased expression of MMP9 mRNA (PMID 35736886)
- [[Vehicle Emissions results in increased abundance of Soot] co-treated with [Air Pollutants results in increased abundance of [Sulfur Dioxide co-treated with Nitrogen Dioxide]]] results in increased secretion of MMP9 protein (PMID 35736886)
- [Air Pollutants results in increased abundance of [Particulate Matter co-treated with Nitrogen Dioxide]] which affects the expression of MTHFD1 mRNA (PMID 35091019)
- [Air Pollutants results in increased abundance of [Particulate Matter co-treated with Nitrogen Dioxide]] which affects the expression of MTHFD2 mRNA (PMID 35091019)
- MUC5B gene SNP results in increased susceptibility to [Air Pollutants results in increased abundance of Nitrogen Dioxide] (PMID 39009092)
- [[Vehicle Emissions results in increased abundance of Air Pollutants] which results in increased abundance of Nitrogen Dioxide] which affects the methylation of MYT1L gene (PMID 38573328)
- [Air Pollutants results in increased abundance of Nitrogen Dioxide] which affects the methylation of NECTIN4 gene (PMID 38723642)
- NOS2 gene SNP affects the susceptibility to [Air Pollutants results in increased abundance of Nitrogen Dioxide] (PMID 37386634)
- NOS3 gene SNP affects the susceptibility to [Air Pollutants results in increased abundance of Nitrogen Dioxide] (PMID 37386634)
- [Air Pollutants results in increased abundance of Nitrogen Dioxide] which results in decreased methylation of NPHP3-AS1 gene (PMID 28843141)
- NQO1 gene polymorphism affects the susceptibility to Nitrogen Dioxide (PMID 20049212)
- [Air Pollutants results in increased abundance of Nitrogen Dioxide] which affects the methylation of NWD1 gene (PMID 38723642)
- [[Vehicle Emissions results in increased abundance of Air Pollutants] which results in increased abundance of Nitrogen Dioxide] which affects the methylation of OR2L13 gene (PMID 38573328)
- [Air Pollutants results in increased abundance of Nitrogen Dioxide] which affects the methylation of OTX1 gene (PMID 38723642)
- [Air Pollutants results in increased abundance of Nitrogen Dioxide] which affects the methylation of P2RX4 gene (PMID 29935799)
- [Air Pollutants results in increased abundance of Nitrogen Dioxide] which affects the expression of PGF protein (PMID 37556304)
- [Air Pollutants results in increased abundance of Nitrogen Dioxide] which results in decreased expression of PGF protein (PMID 37556304)
